Text mining of the figure suggests these Homo sapiens genes: FZD4, CTNNB1, GATA6-AS1, EZH2, CCND1
Text mining of the figure suggests these Mus musculus genes: Fzd4, Ctnnb1, Ezh2, Ccnd1, Myc

Caption: Figure.
Paper: Overexpressed lncRNA GATA6-AS1 Inhibits LNM and EMT via FZD4 through the Wnt/β-Catenin Signaling Pathway in GC. Zheng-Tian Li, et al. Mol Ther Nucleic Acids. 2020 Mar 6;19:827-840. PMC6976905, GA1
Pathway figure: Overexpressed lncRNA GATA6-AS1 Inhibits LNM and EMT via FZD4 through the Wnt/Beta-Catenin Signaling Pathway in GC
